PLB2, Plb2p (Saccharomyces cerevisiae S288c)

Lipid-related gene in the LIPID MAPS Proteome Database (LMP006822). Gene ID 855018. UniProt Q03674.

Synonyms: -
EC Number: 3.1.1.5
Catalytic Activity: 2-lysophosphatidylcholine + H(2)O = glycerophosphocholine + a carboxylate.
Function: Sequentially removes both fatty acyl groups from diacylglycerophospholipids and therefore has both phospholipase A and lysophospholipase activities. Substrate preference is phosphatidylserine > phosphatidylinositol > phosphatidylcholine > phosphatidylethanolamine
Function: Sequentially removes both fatty acyl groups from diacylglycerophospholipids and therefore has both phospholipase A and lysophospholipase activities. Substrate preference is phosphatidylserine > phosphatidylinositol > phosphatidylcholine > phosphatidylethanolamine. {ECO:0000269 PubMed:10497163}.
Ptm: The GPI-anchor is attached to the protein in the endoplasmic reticulum and serves to target the protein to the cell surface. There, the glucosamine-inositol phospholipid moiety is cleaved off and the GPI-modified mannoprotein is covalently attached via its lipidless GPI glycan remnant to the 1,6-beta-glucan of the outer cell wall layer.
Similarity: Belongs to the lysophospholipase family
Similarity: Belongs to the lysophospholipase family. {ECO:0000305}.
Similarity: Contains 1 PLA2c domain. {ECO:0000255 PROSITE- ProRule:PRU00555}.
Subcellular Location: Secreted, cell wall. Membrane; Lipid-anchor, GPI-anchor. Note=Covalently-linked GPI-modified cell wall protein (GPI-CWP).
KEGG pathways: Glycerophospholipid metabolism
BioCyc pathways: phospholipid remodeling (phosphatidylethanolamine); phospholipid remodeling (phosphatidylethanolamine, yeast)
GO function: lysophospholipase activity (IDA)
GO process: glycerophospholipid metabolic process (IDA); phospholipid catabolic process (IEA)
GO component: anchored component of membrane (IEA); extracellular region (IDA); fungal-type cell wall (IDA)
Domains: Acyl transferase/acyl hydrolase/lysophospholipase; Lysophospholipase, catalytic domain